# Rb-tal-1-E2A-Lmo2-Ldb1 complex

Organism: Homo sapiens

## Subunits
LIM domain-binding protein 1 (LDB1, UniProt Q86U70). Binds to the LIM domain of a wide variety of LIM domain-containing transcription factors. May regulate the transcriptional activity of LIM-containing proteins by determining specific partner interactions. Plays a role in the development of interneurons and motor neurons in cooperation with LHX3 and ISL1. Acts synergistically with LHX1/LIM1 in axis formation and activation of gene expression. Acts with LMO2 in the regulation of red blood cell development, maintaining erythroid precursors in an immature state (By similarity).
Rhombotin-2 (LMO2, UniProt P25791). Acts with TAL1/SCL to regulate red blood cell development. Also acts with LDB1 to maintain erythroid precursors in an immature state.
Retinoblastoma-associated protein (RB1, UniProt P06400). Key regulator of entry into cell division that acts as a tumor suppressor. Promotes G0-G1 transition when phosphorylated by CDK3/cyclin-C. Acts as a transcription repressor of E2F1 target genes. The underphosphorylated, active form of RB1 interacts with E2F1 and represses its transcription activity, leading to cell cycle arrest. Directly involved in heterochromatin formation by maintaining overall chromatin structure and, in particular, that of constitutive heterochromatin by stabilizing histone methylation. Recruits and targets histone methyltransferases SUV39H1, KMT5B and KMT5C, leading to epigenetic transcriptional repression. Controls histone H4 'Lys-20' trimethylation. Inhibits the intrinsic kinase activity of TAF1. Mediates transcriptional repression by SMARCA4/BRG1 by recruiting a histone deacetylase (HDAC) complex to the c-FOS promoter. In resting neurons, transcription of the c-FOS promoter is inhibited by BRG1-dependent recruitment of a phospho-RB1-HDAC1 repressor complex. Upon calcium influx, RB1 is dephosphorylated by calcineurin, which leads to release of the repressor complex (By similarity). In case of viral infections, interactions with SV40 large T antigen, HPV E7 protein or adenovirus E1A protein induce the disassembly of RB1-E2F1 complex thereby disrupting RB1's activity.
T-cell acute lymphocytic leukemia protein 1 (TAL1, UniProt P17542). Implicated in the genesis of hemopoietic malignancies. It may play an important role in hemopoietic differentiation. Serves as a positive regulator of erythroid differentiation (By similarity).
Transcription factor E2-alpha (TCF3, UniProt P15923). Transcriptional regulator. Involved in the initiation of neuronal differentiation. Heterodimers between TCF3 and tissue-specific basic helix-loop-helix (bHLH) proteins play major roles in determining tissue-specific cell fate during embryogenesis, like muscle or early B-cell differentiation. Dimers bind DNA on E-box motifs: 5'-CANNTG-3'. Binds to the kappa-E2 site in the kappa immunoglobulin gene enhancer. Binds to IEB1 and IEB2, which are short DNA sequences in the insulin gene transcription control region.